Oleoresin sesquiterpene volatiles biosynthesis

Organism: Oryza sativa
Source: Plant Reactome R-OSA-1119328; GO: sesquiterpene biosynthetic process (GO:0051762)

Parent pathway: Secondary metabolism

oleoresin sesquiterpene volatiles biosynthesis
Developed by Gramene.org

Steps, following the curated links (steps without a link are placed after those that make their inputs):

Step 1. trans->delta-selinene+diphosphate
Trans, trans-farnesyl diphosphate is converted into delta-selinene by enzymatic activity of an unknown gene product.
Reaction: FAPP → delta-selinene + PPi
Compartment: plastid stroma
Where:
  FAPP = 2-trans,6-trans-farnesyl diphosphate(3-)
Leads to: step 5

Step 2. trans->(E)-beta-caryophyllene+diphosphate
Trans, trans-farnesyl diphosphate is converted into (E)-beta-caryophyllene by enzymatic activity of terpene synthase.
Reaction: FAPP → PPi + (E)-beta-caryophyllene
Compartment: plastid stroma
Catalyst: Terpene synthase, carbon-oxygen lyase activity, acting on phosphates (EC 4.2.3)
Where:
  (E)-beta-caryophyllene = (-)-beta-caryophyllene
  Terpene synthase = any of terpene synthase (LOC_OS04G52240.1) (KSL2), terpene synthase (LOC_OS04G27760.1)
Leads to: step 5

Step 3. trans->gamma-humulene+diphosphate
Trans, trans-farnesyl diphosphate is converted into gamma-humulene by enzymatic activity of an unknown gene product.
Reaction: FAPP → gamma-humulene + PPi
Compartment: plastid stroma
Leads to: step 5

Step 4. trans->longifolene+diphosphate
Trans, trans-farnesyl diphosphate is converted into longifolene by enzymatic activity of an unknown gene product.
Reaction: FAPP → longifolene + PPi
Compartment: plastid stroma
Leads to: step 5

Step 5. trans->alpha-longipinene+diphosphate
Trans, trans-farnesyl diphosphate is converted into alpha-longipinene by enzymatic activity of an unknown gene product.
Reaction: FAPP → alpha-longipinene + PPi
Compartment: plastid stroma

Step 6. trans->(E)-alpha-bisabolene+diphosphate
Trans, trans-farnesyl diphosphate is converted into (E)-alpha-bisabolene by enzymatic activity of an unknown gene product.
Reaction: FAPP → (E)-alpha-bisabolene + PPi
Compartment: plastid stroma

Genes (2): KSL2, LOC_OS04G27760.1